Reaction: L-aspartate (MNXM1364497) + floxuridine (MNXM6122) = 5'-L-Aspartyl-floxuridine (MNXM166500) + H2O (WATER)
Not balanced or not checked.

The same reaction in each source database:
- SABIO-RK: H2O + 5'-L-Aspartyl-floxuridine = L-Aspartate + 5-Fluorodeoxyuridine

Names: carboxylesterase
EC numbers: 3.1.1.1 (carboxylesterase)
Source identifiers: SABIO-RK 12418
MetaNetX MNXR131308
